Type: microRNA
Organism: Homo sapiens

Targets:
1. [this microRNA] destabilizes CCR7 by post transcriptional regulation. PMID 22251626
2. [this microRNA] represses the expression of CCR7 by post transcriptional regulation. PMID 22251626

Regulator: hsa-let-7a-5p
Identifier: URS0000416056_9606